# Camk2b

Organism: Rattus norvegicus
Source: iPTMnet
Note: the organism is that of the substrates

Substrates (phosphorylation sites) (1):
- Camk2b (calcium/calmodulin-dependent protein kinase II beta): T287 (UniProt); PMID 17272343
